Reaction: PMF [side 1] + Pro-His-Tyr [side 1] = PMF [side 2] + Pro-His-Tyr [side 2]
Mass and charge balanced. Transport between compartments.
Compounds:
- PMF (MNXM01; mnx:PMF), H, charge 1, SMILES [H+]
- Pro-His-Tyr (MNXM744857; chebi:162373), C20H25N5O5, charge 0, SMILES O=C(O)[C@H](CC1=CC=C(O)C=C1)NC(=O)[C@H](CC1=CN=CN1)NC(=O)[C@@H]1CCCN1

The same reaction in each source database:
- BiGG: H+ [cytosol] + Prolyl-Histidyl-Tyrosine [cytosol] = H+ [extracellular] + Prolyl-Histidyl-Tyrosine [extracellular]
- VMH: h [extracellular] + Prolyl-Histidyl-Tyrosine [extracellular] => h [cytosol] + Prolyl-Histidyl-Tyrosine [cytosol]

Names: Transport of ProHistyr, Extracellular

Source identifiers: BiGG PROHISTYRt, VMH PROHISTYRt
MetaNetX MNXR162344
